Reaction: 5alpha-Pregnan-17alpha-ol-3,20-dione (MNXM1132670) + NAD(P)H (MNXM162231) = 3alpha,17alpha-dihydroxy-5alpha-pregnan-20-one (MNXM1132672) + NAD(P) (MNXM137)
Not balanced or not checked.
Compounds:
- 5alpha-Pregnan-17alpha-ol-3,20-dione (MNXM1132670; keggC:C22831), C21H32O3, charge 0, SMILES CC(=O)[C@@]1(O)CC[C@H]2[C@@H]3CC[C@H]4CC(=O)CC[C@]4(C)[C@H]3CC[C@@]21C
- NAD(P)H (MNXM162231; metacycM:NADH-P-OR-NOP), C21H26N7O14P2*, charge -2, SMILES [*]O[C@@H]1[C@H](O)[C@@H](COP(=O)([O-])OP(=O)([O-])OC[C@H]2O[C@@H](N3C=CCC(C(N)=O)=C3)[C@H](O)[C@@H]2O)O[C@H]1N1C=NC2=C1N=CN=C2N
- 3alpha,17alpha-dihydroxy-5alpha-pregnan-20-one (MNXM1132672; chebi:194477), C21H34O3, charge 0, SMILES CC(=O)[C@@]1(O)CC[C@H]2[C@@H]3CC[C@H]4C[C@H](O)CC[C@]4(C)[C@H]3CC[C@@]21C
- NAD(P) (MNXM137; metacycM:NAD-P-OR-NOP), C21H25N7O14P2*, charge -1, SMILES [*]O[C@@H]1[C@H](O)[C@@H](COP(=O)([O-])OP(=O)([O-])OC[C@H]2O[C@@H]([N+]3=CC=CC(C(N)=O)=C3)[C@H](O)[C@@H]2O)O[C@H]1N1C=NC2=C(N)N=CN=C21

The same reaction in each source database:
- MetaCyc: 17-hydroxybrexanolone + NAD(P)+ <= 5alpha-pregnan-17alpha-3,20-dione-17-ol + NAD(P)H + H+

Names: 3alpha-hydroxysteroid dehydrogenase (Re-specific)
EC numbers: 1.1.1.213 (3alpha-hydroxysteroid dehydrogenase (Re-specific))
Source identifiers: MetaCyc RXN-21979
MetaNetX MNXR193583
